Ganglioside GD1c(d18:0)
=======================

SwissLipids class SLM:000758456.
Synonyms: N-acetyl-alpha-neuraminosyl-(2->8)-N-acetyl-alpha-neuraminosyl-(2->3)-beta-D-galactosyl-(1->3)-N-acetyl-beta-D-galactosaminyl-(1->4)-beta-D-galactosyl-(1->4)-beta-D-glucosyl-(1<->1')-ceramide(d18:0)(2-)
Parent class: Ganglioside GD1c
Formula: C67H113N4O39R
SMILES: O[C@H]1[C@H]([C@H](O[C@H]([C@@H]1O)O[C@@H]2[C@H](O[C@@H](OC[C@@H]([C@@H](CCCCCCCCCCCCCCC)O)NC(=O)*)[C@@H]([C@H]2O)O)CO)CO)O[C@H]3[C@@H]([C@H]([C@@H](O)[C@H](O3)CO)O[C@H]4[C@@H]([C@@H](O[C@]5(O[C@]([C@@H]([C@H](C5)O)NC(C)=O)([C@@H]([C@H](O[C@]6(O[C@]([C@@H]([C@H](C6)O)NC(C)=O)([C@@H]([C@@H](CO)O)O)[H])C(=O)[O-])CO)O)[H])C([O-])=O)[C@H]([C@H](O4)CO)O)O)NC(C)=O
ChEBI: CHEBI:141655
Lipid structures in the class: 85